Olfr934 (MGI:MGI:3030768)
GO-CAM causal activity model. Organism: Mus musculus.

Annotated activities:
- Or10d1c acts causally upstream of or within sensory perception of smell [sequence alignment: PMID 14611657]
- Or10d1c acts causally upstream of or within G protein-coupled receptor signaling pathway [sequence alignment: PMID 14611657]
- Or10d1c has olfactory receptor activity [sequence alignment: PMID 14611657]
Other statements:
- Or10d1c (located in membrane) [sequence alignment: PMID 14611657]